Pathway: L-threonine degradation via oxydo-reductase pathway
Organism: Rhizobium meliloti (strain 1021) (Ensifer meliloti) (Sinorhizobium meliloti)

Class: Amino-acid degradation

Sub-pathway: glycine from L-threonine
Step 1 of 2: L-threonine 3-dehydrogenase, gene tdh (R02315), UniProt Q52998, EC 1.1.1.103
  L-threonine + NAD(+) = (2S)-2-amino-3-oxobutanoate + NADH + H(+) [RHEA:13161]
  Cofactors: Zn(2+)
  Location: Cytoplasm
  Function: Catalyzes the NAD(+)-dependent oxidation of L-threonine to 2-amino-3-ketobutyrate.
  Evidence for the pathway: by sequence model
